T-lymphoma invasion and metastasis-inducing protein 1 (gene TIAM1, UniProt Q13009, HMDBP08608, locus 21q22.1|21q22.11); also called TIAM-1

Organism: Homo sapiens
General function: Involved in Rho guanyl-nucleotide exchange factor activity
Specific function: Modulates the activity of RHO-like proteins and connects extracellular signals to cytoskeletal activities. Acts as a GDP- dissociation stimulator protein that stimulates the GDP-GTP exchange activity of RHO-like GTPases and activates them. Activates RAC1, CDC42, and to a lesser extent RHOA
Domains: PH (PF00169), PDZ (PF00595), RBD (PF02196), RhoGEF (PF00621)

Associated metabolites
Guanosine triphosphate

Gene Ontology
Component: intracellular; cell part
Function: rho guanyl-nucleotide exchange factor activity; ras guanyl-nucleotide exchange factor activity; receptor signaling protein activity; small gtpase regulator activity; guanyl-nucleotide exchange factor activity; gtpase regulator activity; nucleoside-triphosphatase regulator activity; binding; enzyme regulator activity; signal transducer activity; molecular transducer activity; protein binding
Process: biological regulation; regulation of ras protein signal transduction; regulation of rho protein signal transduction; regulation of biological process; regulation of small gtpase mediated signal transduction; regulation of signal transduction; regulation of cell communication; regulation of cellular process; signal transduction; signaling pathway; signaling; intracellular signaling pathway

References
PMID 15489334, PMID 19690332, PMID 19369195, PMID 19413330, PMID 16959974, PMID 10830953, PMID 7731688, PMID 7753201, PMID 7736788, PMID 15899863